Text mining of the figure suggests these Homo sapiens genes: BMP6, BMP2, BMP7, SMAD2

Caption: Diagram summarizing the effects of salidroside (SAL) on cellular signaling pathways. Stimulatory effects are highlighted with green arrows, whereas inhibitory effect is denoted by red arrow. Nrf2—nuclear factor erythroid 2–related factor 2; BMP-2—bone morphogenetic protein 2; BMP-6—bone morphogenetic protein 6; BMP-7—bone morphogenetic protein 7; PI3K/Akt—phosphoinositide 3-kinase/protein kinase B; AMPK—adenosine monophosphate-activated protein kinase; MAPK/ERK—mitogen-activated protein kinase/extracellular signal-regulated kinase; HIF-1α/VEGF—hypoxia-inducible factor 1-alpha/vascular endothelial growth factor; TGF-β/Smad2/3—transforming growth factor-beta/Smad family member 2/3
Paper: Salidroside: A Promising Agent in Bone Metabolism Modulation. Piotr Wojdasiewicz, et al. Nutrients. 2024 Aug;16(15). PMC11314424, F3
Pathway figure: Diagram summarizing the effects of salidroside (SAL) on cellular signaling pathways
